Sarma2012 - Interaction topologies of MAPK cascade (M3_K2_PSEQ) (BioModels MODEL1204280023)

Publication: PMID 22748295

Sarma2012 - Interaction topologies of MAPK cascade (M3_K2_PSEQ)
The paper presents the various interaction topologies between the kinases and phosphatases of MAPK cascade. They are represented as M1, M2, M3 and M4. The kinases of the cascades are MKKK, MKK and MK, and Phos1, Phos2 and Phos3 are phosphatases of the system. All three kinases in a M1 type network have specific phosphatases Phos1, Phos2 and Phos3 for the dephosphorylation process. In a M2 type system, kinases MKKK and MKK are dephosphorylated by Phos1 and MK is dephosphorylated by Phos2. The architecture of system like M3 is such that MKKK gets dephosphorylated by Phos1, whereas Phos2 dephosphorylates both MKK and MK. Finally, the MAPK cascade exhibiting more complex design of interaction such as M4 is such that MKKK and MKK are dephosphorylated by Phos1 whereas MKK and MK are dephosphorylated by Phos2. In addition, as it is plausible that the kinases can sequester their respective phosphatases by binding to them, this is considered in the design of the systems (PSEQ-sequestrated system; USEQ-Unsequestrated system). The robustness of different interaction designs of the systems is checked, considering both MichaelisMenten type kinetics (K1) and elementary mass action kinetics (K2). In the living systems, the MAPK cascade transmit both short and long duration signals where short duration signals trigger proliferation and long duration signals trigger cell differentiation. These signal variants are considered to interpret the systems behaviour. It is also tested how the robustness and signal response behaviour of K2 models are affected when K2 assumes quasi steady state (QSS). The combinations of the above variants resulted in 40 models (MODEL1204280001-40). All these 40 models are available from BioModels Database .
Models that correspond to type M4 with mass-action kinetics K2, in four condition 1) USEQ [ MODEL1204280020 - M4_K2_USEQ], 2) PSEQ [ MODEL1204280024 - M4_K2_PSEQ], 3) QSS_USEQ [ MODEL1204280036 - M4_K2_QSS_USEQ] and 4) QSS_PSEQ [ MODEL1204280040 - M4_K2_QSS_PSEQ] are available from the curated branch. The remaining 36 models can be accessed from the non-curated branch.
This model [ MODEL1204280023 - M3_K2_PSEQ] correspond to type M3 with mass action kinetics K2, in PSEQ (sequestrated ) condition. This model can accessed from the non-curated branch of BioModels Database .
This model is described in the article:
Different designs of kinase-phosphatase interactions and phosphatase sequestration shapes the robustness and signal flow in the MAPK cascade.
Sarma U, Ghosh I.
BMC Syst Biol. 2012 Jul 2;6(1):82.
Abstract:
ABSTRACT:
BACKGROUND: The three layer mitogen activated protein kinase (MAPK) signaling cascade exhibits different designs of interactions between its kinases and phosphatases. While the sequential interactions between the three kinases of the cascade are tightly preserved, the phosphatases of the cascade, such as MKP3 and PP2A, exhibit relatively diverse interactions with their substrate kinases. Additionally, the kinases of the MAPK cascade can also sequester their phosphatases. Thus, each topologically distinct interaction design of kinases and phosphatases could exhibit unique signal processing characteristics, and the presence of phosphatase sequestration may lead to further fine tuning of the propagated signal. RESULTS:
We have built four models of the MAPK cascade, each model with identical kinase-kinase interactions but unique kinases-phosphatases interactions. Our simulations unravelled that MAPK cascade's robustness to external perturbations is a function of nature of interaction between its kinases and phosphatases. The cascade's output robustness was enhanced when phosphatases were sequestrated by their target kinases. We uncovered a novel implicit/hidden negative feedback loop from the phosphatase MKP3 to its upstream kinase Raf-1, in a cascade resembling the B cell MAPK cascade. Notably, strength of the feedback loop was reciprocal to the strength of phosphatases' sequestration and stronger sequestration abolished the feedback loop completely. An experimental method to verify the presence of the feedback loop is also proposed. We further showed, when the models were activated by transient signal, memory (total time taken by the cascade output to reach its unstimulated level after removal of signal) of a cascade was determined by the specific designs of interaction among its kinases and phosphatases. CONCLUSIONS:
Differences in interaction designs among the kinases and phosphatases can differentially shape the robustness and signal response behaviour of the MAPK cascade and phosphatase sequestration dramatically enhances the robustness to perturbations in each of the cascade. An implicit negative feedback loop was uncovered from our analysis and we found that strength of the negative feedback loop is reciprocally related to the strength of phosphatase sequestration. Duration of output phosphorylation in response to a transient signal was also found to be determined by the individual cascade's kinase-phosphatase interaction design.

Compartments: compartment (size 1)

Species
- MK: symbol species_1; initial 1200
- MKK-PP: symbol species_2; initial 0
- MK_MKK-PP: symbol species_3; initial 0
- MK-P: symbol species_4; initial 0
- MK-P_MKK-PP: symbol species_5; initial 0
- MK-PP: symbol species_6; initial 0
- MKK: symbol species_7; initial 1200
- MKKK-P: symbol species_8; initial 0
- MKK_MKKK-P: symbol species_9; initial 0
- MKK-P: symbol species_10; initial 0
- MKK-P_MKKK-P: symbol species_11; initial 0
- MKK-PP_P2: symbol species_12; initial 0
- P2: symbol species_13; initial 200
- MKK-P_P2: symbol species_14; initial 0
- MKK_P2: symbol species_15; initial 0
- MKKK: symbol species_16; initial 300
- MKKK_Sig: symbol species_17; initial 0
- Sig: symbol species_18; initial 10
- MKKK-P_P1: symbol species_19; initial 0
- P1: symbol species_20; initial 100
- MK-PP_P2: symbol species_21; initial 0
- MK-P_P2: symbol species_22; initial 0
- MK_P2: symbol species_23; initial 0
- MKKK_P1: symbol species_24; initial 0

Reactions
1. 15: MK + MKK-PP <=> MK_MKK-PP
   modifiers: MK, MKK-PP, MK_MKK-PP
   rate = compartment_1 * (k1 * species_1 * species_2 - k2 * species_3)
   with k1 = 0.02, k2 = 1
2. 16: MK_MKK-PP => MK-P + MKK-PP
   modifier: MK_MKK-PP
   rate = compartment_1 * k1 * species_3
   with k1 = 0.01
3. 17: MK-P + MKK-PP <=> MK-P_MKK-PP
   modifiers: MK-P, MKK-PP, MK-P_MKK-PP
   rate = compartment_1 * (k1 * species_4 * species_2 - k2 * species_5)
   with k1 = 0.032, k2 = 1
4. 18: MK-P_MKK-PP => MK-PP + MKK-PP
   modifier: MK-P_MKK-PP
   rate = compartment_1 * k1 * species_5
   with k1 = 15
5. 19: MK-PP + P2 <=> MK-PP_P2
   modifiers: MK-PP, P2, MK-PP_P2
   rate = compartment_1 * (k1 * species_6 * species_13 - k2 * species_21)
   with k1 = 0.045, k2 = 1
6. 20: MK-PP_P2 => MK-P + P2
   modifier: MK-PP_P2
   rate = compartment_1 * k1 * species_21
   with k1 = 0.092
7. 21: MK-P + P2 <=> MK-P_P2
   modifiers: MK-P, P2, MK-P_P2
   rate = compartment_1 * (k1 * species_4 * species_13 - k2 * species_22)
   with k1 = 0.01, k2 = 1
8. 22: MK-P_P2 => MK_P2
   modifier: MK-P_P2
   rate = compartment_1 * k1 * species_22
   with k1 = 0.5
9. 23: MK_P2 <=> MK + P2
   modifiers: MK_P2, MK, P2
   rate = compartment_1 * (k1 * species_23 - k2 * species_1 * species_13)
   with k1 = 0.086, k2 = 0.005
10. 6: MKK + MKKK-P <=> MKK_MKKK-P
   modifiers: MKK, MKKK-P, MKK_MKKK-P
   rate = compartment_1 * (k1 * species_7 * species_8 - k2 * species_9)
   with k1 = 0.02, k2 = 1
11. 7: MKK_MKKK-P => MKK-P + MKKK-P
   modifier: MKK_MKKK-P
   rate = compartment_1 * k1 * species_9
   with k1 = 0.01
12. 8: MKK-P + MKKK-P <=> MKK-P_MKKK-P
   modifiers: MKK-P, MKKK-P, MKK-P_MKKK-P
   rate = compartment_1 * (k1 * species_10 * species_8 - k2 * species_11)
   with k1 = 0.032, k2 = 1
13. 9: MKK-P_MKKK-P => MKK-PP + MKKK-P
   modifier: MKK-P_MKKK-P
   rate = compartment_1 * k1 * species_11
   with k1 = 15
14. 10: MKK-PP + P2 <=> MKK-PP_P2
   modifiers: MKK-PP, P2, MKK-PP_P2
   rate = compartment_1 * (k1 * species_2 * species_13 - k2 * species_12)
   with k1 = 0.045, k2 = 1
15. 11: MKK-PP_P2 => MKK-P + P2
   modifier: MKK-PP_P2
   rate = compartment_1 * k1 * species_12
   with k1 = 0.092
16. 12: MKK-P + P2 <=> MKK-P_P2
   modifiers: MKK-P, P2, MKK-P_P2
   rate = compartment_1 * (k1 * species_10 * species_13 - k2 * species_14)
   with k1 = 0.01, k2 = 1
17. 13: MKK-P_P2 => MKK_P2
   modifier: MKK-P_P2
   rate = compartment_1 * k1 * species_14
   with k1 = 0.5
18. 14: MKK_P2 <=> MKK + P2
   modifiers: MKK_P2, MKK, P2
   rate = compartment_1 * (k1 * species_15 - k2 * species_7 * species_13)
   with k1 = 0.086, k2 = 0.005
19. 1: MKKK + Sig <=> MKKK_Sig
   modifiers: MKKK, Sig, MKKK_Sig
   rate = compartment_1 * (k1 * species_16 * species_18 - k2 * species_17)
   with k1 = 0.02, k2 = 1
20. 2: MKKK_Sig => MKKK-P + Sig
   modifier: MKKK_Sig
   rate = compartment_1 * k1 * species_17
   with k1 = 1
21. 3: MKKK-P + P1 <=> MKKK-P_P1
   modifiers: MKKK-P, P1, MKKK-P_P1
   rate = compartment_1 * (k1 * species_8 * species_20 - k2 * species_19)
   with k1 = 0.02, k2 = 1
22. 4: MKKK-P_P1 => MKKK_P1
   modifier: MKKK-P_P1
   rate = compartment_1 * k1 * species_19
   with k1 = 0.5
23. 5: MKKK_P1 <=> MKKK + P1
   modifiers: MKKK_P1, MKKK, P1
   rate = compartment_1 * (k1 * species_24 - k2 * species_16 * species_20)
   with k1 = 0.086, k2 = 0.005

Parameters
parameter_1 (quantity_1) = 0